A KEGG ortholog group

[Reactions catalysed]
* UDPMurNAc(oyl-L-Ala-D-gamma-Glu-L-Lys-D-Ala-D-Ala) + di-trans,poly-cis-Undecaprenyl phosphate <=> UMP + MurAc(oyl-L-Ala-D-gamma-Glu-L-Lys-D-Ala-D-Ala)-diphospho-undecaprenol (R05629)
* UDP-N-acetylmuramoyl-L-alanyl-D-glutamyl-6-carboxy-L-lysyl-D-alanyl-D-alanine + di-trans,poly-cis-Undecaprenyl phosphate <=> UMP + Undecaprenyl-diphospho-N-acetylmuramoyl-L-alanyl-D-glutamyl-meso-2,6-diaminopimeloyl-D-alanyl-D-alanine (R05630)

[Pathways]
* Peptidoglycan biosynthesis (map00550)
* Metabolic pathways (map01100)
* Vancomycin resistance (map01502)

[Functional classification]
* KEGG Orthology (KO) > Brite Hierarchies > Protein families: metabolism > Peptidoglycan biosynthesis and degradation proteins
* Enzymes > 2. Transferases > 2.7  Transferring phosphorus-containing groups > 2.7.8  Transferases for other substituted phosphate groups > 2.7.8.13  this ortholog
* Peptidoglycan biosynthesis and degradation proteins > Precursor biosynthesis > Glycosyltransferase

Name of this ortholog: phospho-N-acetylmuramoyl-pentapeptide-transferase
KEGG ortholog K01000
Symbol: mraY
EC: 2.7.8.13

[Genes in model organisms]
* Escherichia coli K-12 MG1655: mraY
* Bacillus subtilis subsp. subtilis 168: mraY
* Oryza sativa japonica (Japanese rice): 4325561
* Mycobacterium tuberculosis H37Rv: murX
* Pseudomonas aeruginosa PAO1: mraY
* Synechocystis sp. PCC 6803: mraY

[Cross-references]
* COG: COG0472
* GO: 0008963
* TC: 9.B.146

[References]
* Azzolina BA et al. The cell wall and cell division gene cluster in the Mra operon of Pseudomonas aeruginosa: cloning, production, and purification of active enzymes. Protein Expr Purif 21:393-400 (2001) doi:10.1006/prep.2001.1390
* Ikeda M et al. The Escherichia coli mraY gene encoding UDP-N-acetylmuramoyl-pentapeptide: undecaprenyl-phosphate phospho-N-acetylmuramoyl-pentapeptide transferase. J Bacteriol 173:1021-6 (1991) PMID:1846850
